Correlation between betatrophin/angiogenin-likeprotein3/lipoprotein lipase pathway and severity of coronary artery disease in Kazakh patients with coronary heart disease
Correlation between betatrophin/angiogenin-likeprotein3/lipoprotein lipase pathway and severity of coronary artery disease in Kazakh patients with coronary heart disease. Lian Qin, et al. World J Clin Cases. 2022 Mar 6;10(7):2095-2105. PMC8895170, F3

Schematic diagram of betatrophin and angiogenin-likeprotein3 participating in lipid regulation. Betatrophin synthesized by the liver under the stimulation of feeding or insulin can promote the cleavage of angiogenin-likeprotein3 (ANGPTL3) to release the active N-terminal catalytic core domain (CCD) domain, which leads to a decrease in the inhibitory effect of ANGPTL3 on Lipoprotein lipase (LPL) activity and indirectly promotes LPL to participate in lipid metabolism. When triglyceride- derived fatty acids enter the adipocytes, some of them form lipid droplets, while the other part induces the increase of LPL synthesis in adipocytes, and enters the blood circulation to participate in lipid metabolism mediated by glycosylphosphatidylinositol high density lipoprotein binding protein 1. GPIHBP1: Glycosylphosphatidylinositol high density lipoprotein binding protein 1; HSPG: Heparan sulfate proteoglycan; CM: Chylomicrons; TG: Triglycerides.

Automatic matches of the figure's words to Homo sapiens gene names (unchecked): ANGPTL3, LPL, GPIHBP1, TG
